Reaction: diphosphate + Palustradiene = (+)-copalyl diphosphate
Mass and charge balanced.
Compounds:
- diphosphate (MNXM11; chebi:33019), HO7P2, charge -3, SMILES [H]OP(=O)([O-])OP(=O)([O-])[O-]
- Palustradiene (MNXM6371; chebi:29659), C20H32, charge 0, SMILES CC(C)C1=CC2=C(CC1)[C@@]1(C)CCCC(C)(C)[C@@H]1CC2
- (+)-copalyl diphosphate (MNXM738940; chebi:58635), C20H33O7P2, charge -3, SMILES C=C1CC[C@H]2C(C)(C)CCC[C@]2(C)[C@H]1CC/C(C)=C/COP(=O)([O-])OP(=O)([O-])[O-]

The same reaction in each source database:
- KEGG: Copalyl diphosphate <=> Palustradiene + Diphosphate
- MetaCyc: (+)-copalyl diphosphate => palustradiene + diphosphate
- ModelSEED: Copalyl diphosphate = PPi + H+ + Palustradiene

Names: (+)-copalyl-diphosphate diphosphate-lyase (palustradiene-forming); ent-Copalyl-diphosphate diphosphate-lyase [ent-abieta-8(14),12-diene-forming]; levopimaradiene synthase
EC numbers: 4.2.3; 4.2.3.32 (levopimaradiene synthase)
Source identifiers: KEGG R06304, MetaCyc RXN-8513, ModelSEED rxn39685
MetaNetX MNXR110124
